Reaction: H2O + 2,4-Dinitrophenyl-3-O-beta-cellobiosyl-beta-D-glucoside <-> 2,4-Dinitrophenol + 3-O-beta-Cellobiosyl-beta-D-glucoside (SABIO-RK)

Bacillus licheniformis: licheninase (EC 3.2.1.73), bg1 (P27051). Source: Pre-steady-state kinetics of Bacillus licheniformis 1,3-1,4-beta-glucanase: evidence for a regulatory binding site (PMID 12568655).
  2,4-Dinitrophenyl-3-O-beta-cellobiosyl-beta-D-glucoside + H2O => 3-O-beta-Cellobiosyl-beta-D-glucoside + 2,4-Dinitrophenol; rate law Substrate inhibition; recombinant; pH 7.2, 30 °C; kcat/Km(2,4-Dinitrophenyl-3-O-beta-cellobiosyl-beta-D-glucoside) 5e+05 ± 8e+04 M^-1 s^-1, kcat 400 ± 100 s^-1, Ki(2,4-Dinitrophenyl-3-O-beta-cellobiosyl-beta-D-glucoside) 0.0035 ± 0.002 M, concentration(2,4-Dinitrophenyl-3-O-beta-cellobiosyl-beta-D-glucoside) 0 to 0.0008 M, Km(2,4-Dinitrophenyl-3-O-beta-cellobiosyl-beta-D-glucoside) 0.0007 ± 0.0002 M
  H2O + 2,4-Dinitrophenyl-3-O-beta-cellobiosyl-beta-D-glucoside => 2,4-Dinitrophenol + 3-O-beta-Cellobiosyl-beta-D-glucoside